Reaction: H2O + 4-Bromophenyl-beta-D-galactopyranoside <-> beta-D-Galactose + 4-Bromophenol (SABIO-RK)

Escherichia coli: beta-galactosidase (EC 3.2.1.23).
  - H2O + 4-Bromophenyl-beta-D-galactopyranoside => beta-D-Galactose + 4-Bromophenol; rate law Michaelis-Menten; pH 7.5, 25 °C; Km(4-Bromophenyl-beta-D-galactopyranoside) 0.15 ± 0.0093 M, kcat/Km(4-Bromophenyl-beta-D-galactopyranoside) 107 M^-1 s^-1, kcat 16 s^-1
Escherichia coli: beta-galactosidase (EC 3.2.1.23), ebgA (P06864). Source: Catalysis by the large subunit of the second beta-galactosidase of Escherichia coli in the absence of the small subunit (PMID 7492325).
  - H2O + 4-Bromophenyl-beta-D-galactopyranoside => beta-D-Galactose + 4-Bromophenol; rate law Michaelis-Menten; recombinant; pH 7.5, 25 °C; Km(4-Bromophenyl-beta-D-galactopyranoside) 0.0034 ± 0.5 M, kcat 0.81 s^-1, kcat/Km(4-Bromophenyl-beta-D-galactopyranoside) 230 M^-1 s^-1
  - 4-Bromophenyl-beta-D-galactopyranoside + H2O => 4-Bromophenol + beta-D-Galactose
Escherichia coli: beta-galactosidase (EC 3.2.1.23), ebgA (P06864), ebgC (P0AC73), ebgA (P06864). Source: The catalytic consequences of experimental evolution. Transition-state structure during catalysis by the evolved beta-galactosidases of Escherichia coli (ebg enzymes) changed by a single mutational event (PMID 2505746).
  - H2O + 4-Bromophenyl-beta-D-galactopyranoside => beta-D-Galactose + 4-Bromophenol
  values for mutant epg_b, pH 7.5, 25.0 °C: Km(4-Bromophenyl-beta-D-galactopyranoside) 0.00102 M, kcat(4-Bromophenyl-beta-D-galactopyranoside) 8.8 s^-1
  values for mutant epg_a, pH 7.5, 25.0 °C: Km(4-Bromophenyl-beta-D-galactopyranoside) 0.01715 M, kcat(4-Bromophenyl-beta-D-galactopyranoside) 7.5 s^-1
Escherichia coli: beta-galactosidase (EC 3.2.1.23), ebgA (P06864), ebgC (P0AC73), ebgC (P0AC73). Source: The catalytic consequences of experimental evolution. Transition-state structure during catalysis by the evolved beta-galactosidases of Escherichia coli (ebg enzymes) changed by a single mutational event (PMID 2505746).
  - H2O + 4-Bromophenyl-beta-D-galactopyranoside => 4-Bromophenol + beta-D-Galactose
  values for mutant epg_b, pH 7.5, 25.0 °C: Km(4-Bromophenyl-beta-D-galactopyranoside) 0.00102 M, kcat(4-Bromophenyl-beta-D-galactopyranoside) 8.8 s^-1
  values for mutant epg_a, pH 7.5, 25.0 °C: Km(4-Bromophenyl-beta-D-galactopyranoside) 0.01715 M, kcat(4-Bromophenyl-beta-D-galactopyranoside) 7.5 s^-1